Prkn (MGI:MGI:1355296)
Organism: Mus musculus
Type: Gene Ontology causal activity model

Annotated activities:
- Prkn has kinase binding [sequence orthology: GO_REF:0000008]
- Prkn acts causally upstream of or within synaptic transmission, glutamatergic (occurs in hippocampus) [mutant phenotype: PMID 12915482]
- Prkn acts causally upstream of or within startle response [mutant phenotype: PMID 15249681]
- Prkn acts causally upstream of or within dopamine metabolic process (occurs in brainstem) [mutant phenotype: PMID 12915482]
- Prkn acts causally upstream of or within modulation of chemical synaptic transmission [mutant phenotype: PMID 12930822]
- Prkn acts causally upstream of or within adult locomotory behavior [mutant phenotype: PMID 18346797]
- Prkn acts causally upstream of or within dopamine metabolic process (occurs in diencephalon) [mutant phenotype: PMID 12915482]
- Prkn acts causally upstream of or within norepinephrine metabolic process (occurs in main olfactory bulb) [mutant phenotype: PMID 15249681]
- Prkn acts causally upstream of or within not learning [mutant phenotype: PMID 15684050]
- Prkn acts causally upstream of or within not locomotory behavior [mutant phenotype: PMID 15684050]
- Prkn acts causally upstream of or within dopamine metabolic process (occurs in corpus striatum) [mutant phenotype: PMID 12915482]
- Prkn acts causally upstream of or within synaptic transmission, dopaminergic [mutant phenotype: PMID 12915482]
- Prkn acts causally upstream of or within negative regulation of glucokinase activity [sequence orthology: GO_REF:0000008]
- Prkn acts causally upstream of or within regulation of neurotransmitter secretion [mutant phenotype: PMID 12930822]
- Prkn acts causally upstream of or within learning [mutant phenotype: PMID 12915482]
- Prkn acts causally upstream of or within dopamine uptake involved in synaptic transmission (occurs in CNS neuron (sensu Vertebrata); occurs in midbrain) [mutant phenotype: PMID 12915482]
- Prkn acts causally upstream of or within not dopamine metabolic process (occurs in corpus striatum) [mutant phenotype: PMID 15684050]
- Prkn acts causally upstream of or within protein metabolic process (occurs in midbrain) [mutant phenotype: PMID 14985362]
- Prkn acts causally upstream of or within mitophagy [genetic interaction: PMID 24949970]
- Prkn acts causally upstream of or within negative regulation of neuron apoptotic process [sequence orthology: GO_REF:0000008]
- Prkn acts causally upstream of or within negative regulation of insulin secretion [sequence orthology: GO_REF:0000008]
- Prkn acts causally upstream of or within norepinephrine metabolic process (occurs in spinal cord) [mutant phenotype: PMID 15249681]
- Prkn acts causally upstream of or within locomotory behavior [mutant phenotype: PMID 12915482]
- Prkn has protein binding; input Sh3gl2 [physical interaction: PMID 20064468]
- Prkn has protein binding; input Dnm1l [physical interaction: PMID 28063983]
- Prkn has protein binding; input Epm2a [physical interaction: PMID 28063983]
- Prkn has ubiquitin protein ligase activity; input Sh3gl2 [direct assay: PMID 20064468]
- Prkn has ubiquitin protein ligase activity [direct assay: PMID 28063983]
Other statements:
- Prkn (located in cytoplasm) [direct assay: PMID 24187134]
- Prkn (located in neuron projection (part of CNS neuron (sensu Vertebrata); part of brain)) [direct assay: PMID 11675120]
- Prkn (located in nucleus) [direct assay: PMID 24187134]
- Prkn (part of protein-containing complex (part of brain)) [direct assay: PMID 18190519]
- Prkn (part of protein-containing complex (part of heart)) [direct assay: PMID 18190519]
- Prkn (part of protein-containing complex (part of skeletal musculature)) [direct assay: PMID 18190519]